Pathway: L-histidine biosynthesis
Organism: Clavibacter michiganensis subsp. michiganensis (strain NCPPB 382)

Class: Amino-acid biosynthesis

Sub-pathway: L-histidine from 5-phospho-alpha-D-ribose 1-diphosphate
Step 2 of 9: Phosphoribosyl-ATP pyrophosphatase, gene hisE (CMM_1771), UniProt A5CRW4, EC 3.6.1.31
  1-(5-phospho-beta-D-ribosyl)-ATP + H2O = 1-(5-phospho-beta-D-ribosyl)-5'-AMP + diphosphate + H(+) [RHEA:22828]
  Location: Cytoplasm
  Evidence for the pathway: by sequence model
Step 3 of 9: Phosphoribosyl-AMP cyclohydrolase, gene hisI (CMM_1768), UniProt A5CRW1, EC 3.5.4.19
  1-(5-phospho-beta-D-ribosyl)-5'-AMP + H2O = 1-(5-phospho-beta-D-ribosyl)-5-[(5-phospho-beta-D-ribosylamino)methylideneamino]imidazole-4-carboxamide [RHEA:20049]
  Cofactors: Mg(2+), Zn(2+)
  Location: Cytoplasm
  Function: Catalyzes the hydrolysis of the adenine ring of phosphoribosyl-AMP.
  Evidence for the pathway: by sequence model
Step 5 of 9: Imidazole glycerol phosphate synthase subunit HisF, gene hisF (CMM_1769), UniProt A5CRW2, EC 4.3.2.10
  5-[(5-phospho-1-deoxy-D-ribulos-1-ylimino)methylamino]-1-(5-phospho-beta-D-ribosyl)imidazole-4-carboxamide + L-glutamine = D-erythro-1-(imidazol-4-yl)glycerol 3-phosphate + 5-amino-1-(5-phospho-beta-D-ribosyl)imidazole-4-carboxamide + L-glutamate + H(+) [RHEA:24793]
  Location: Cytoplasm
  Function: IGPS catalyzes the conversion of PRFAR and glutamine to IGP, AICAR and glutamate. The HisF subunit catalyzes the cyclization activity that produces IGP and AICAR from PRFAR using the ammonia provided by the HisH subunit.
  Evidence for the pathway: by sequence model
Step 6 of 9: Imidazoleglycerol-phosphate dehydratase, gene hisB (CMM_2016), UniProt A5CSK8, EC 4.2.1.19
  D-erythro-1-(imidazol-4-yl)glycerol 3-phosphate = 3-(imidazol-4-yl)-2-oxopropyl phosphate + H2O [RHEA:11040]
  Location: Cytoplasm
  Evidence for the pathway: by sequence model
